Candidate Homo sapiens genes, from OCR of the figure and alias matching: DLD, DLST, IDH3A, SUCLA2, IDH2, ACO2, OGDH

Caption: Tricarboxylic acid (TCA) cycle related differentially regulated proteins. (a) LogFC plot of TCA cycle related proteins across ischemia, reperfusion, and post-conditioning. The red dashed line indicates the threshold at absolute logFC > 0.5. (b) TCA cycle pathway scheme with the differentially regulated proteins detected highlighted within red boxes. Abbreviations—Isch: Ischemia group; I/R: Ischemia/revascularization group; PostC: Post-conditioning group; ACO2: Heart aconitase; DLD: Dihydrolepolyl dehydrogenase; DLST: Dihydrolipollysin-residue succinyltransferase component of 2-oxoglutarate dehydrogenase complex; IDH2: Isocitrate dehydrogenase [NADPH]; IDH3A: Isocitrate dehydrogenase [NAD] subunit alpha; OGDH: 2 oxoglutarate dehydrogenase; PDHA1: Pyruvate dehydrogenase; SUCLA2: Succinyl-CoA ligase [ADP-forming] subunit beta.
Paper: Network-Assisted Systems Biology Analysis of the Mitochondrial Proteome in a Pre-Clinical Model of Ischemia, Revascularization and Post-Conditioning. Alex Gallinat, et al. Int J Mol Sci. 2022 Feb;23(4):2087. PMC8879554, F2
Pathway figure: Network-Assisted Systems Biology Analysis of the Mitochondrial Proteome in a Pre-Clinical Model of Ischemia, Revascularization and Post-Conditioning
